Aldr5 (MGI:MGI:1276518)
Organism: Mus musculus
Type: Gene Ontology causal activity model

Annotated activities:
- Aldr5 has alcohol dehydrogenase (NADP+) activity [PMID 6762206]